3-O-(beta-D-glucopyranosyl)-2alpha-hydroxyisomotiol + acetyl-CoA = 3-O-(beta-D-glucopyranosyl)-2alpha-acetoxyisomotiol + CoA
Rhea reaction RHEA:83523

Left side:
- 3-O-(beta-D-glucopyranosyl)-2alpha-hydroxyisomotiol [3-O-(β-D-glucopyranosyl)-2α-hydroxyisomotiol]: CHEBI:232475; formula C36H60O7, charge 0; SMILES CC(C)[C@H]1CC[C@@H]2[C@]1(C)CC[C@]1(C)C3=C(CC[C@@]21C)[C@@]1(C)C[C@@H](O)[C@H](O[C@@H]2O[C@H](CO)[C@@H](O)[C@H](O)[C@H]2O)C(C)(C)[C@@H]1CC3
- acetyl-CoA [acetyl-CoA(4−)]: CHEBI:57288; formula C23H34N7O17P3S, charge -4; SMILES CC(=O)SCCNC(=O)CCNC(=O)[C@H](O)C(C)(C)COP(=O)([O-])OP(=O)([O-])OC[C@H]1O[C@@H](n2cnc3c(N)ncnc32)[C@H](O)[C@@H]1OP(=O)([O-])[O-]
Right side:
- 3-O-(beta-D-glucopyranosyl)-2alpha-acetoxyisomotiol [3-O-(β-D-glucopyranosyl)-2α-acetoxyisomotiol]: CHEBI:232477; formula C38H62O8, charge 0; SMILES CC(=O)O[C@@H]1C[C@]2(C)C3=C(CC[C@H]2C(C)(C)[C@H]1O[C@@H]1O[C@H](CO)[C@@H](O)[C@H](O)[C@H]1O)[C@@]1(C)CC[C@]2(C)[C@@H](C(C)C)CC[C@H]2[C@]1(C)CC3
- CoA [coenzyme A(4−)]: CHEBI:57287; formula C21H32N7O16P3S, charge -4; SMILES CC(C)(COP(=O)([O-])OP(=O)([O-])OC[C@H]1O[C@@H](n2cnc3c(N)ncnc32)[C@H](O)[C@@H]1OP(=O)([O-])[O-])[C@@H](O)C(=O)NCCC(=O)NCCS
Reaction SMILES (left to right): [H][C@@]12CC[C@H](C(C)C)[C@@]1(C)CC[C@]1(C)C3=C(CC[C@@]21C)[C@@]1(C)C[C@@H](O)[C@H](O[C@@H]2O[C@H](CO)[C@@H](O)[C@H](O)[C@H]2O)C(C)(C)[C@]1([H])CC3.CC(=O)SCCNC(=O)CCNC(=O)[C@H](O)C(C)(C)COP(=O)([O-])OP(=O)([O-])OC[C@H]1O[C@@H](N2C=NC3=C2N=CN=C3N)[C@H](O)[C@@H]1OP(=O)([O-])[O-]>>[H][C@@]12CC[C@H](C(C)C)[C@@]1(C)CC[C@]1(C)C3=C(CC[C@@]21C)[C@@]1(C)C[C@@H](OC(C)=O)[C@H](O[C@@H]2O[C@H](CO)[C@@H](O)[C@H](O)[C@H]2O)C(C)(C)[C@]1([H])CC3.CC(C)(COP(=O)([O-])OP(=O)([O-])OC[C@H]1O[C@@H](N2C=NC3=C2N=CN=C3N)[C@H](O)[C@@H]1OP(=O)([O-])[O-])[C@@H](O)C(=O)NCCC(=O)NCCS
Status: approved, chemically balanced.

Enzymes curated in Swiss-Prot (1 proteins, 1 organisms):
- Humicola fuscoatra (Tomato root rot fungus): fsoF, Acetyltransferase fsoF (P9WEG8; physiological direction left-to-right; experimental; PMID:38654452)

Literature: PMID:38654452
